MNXR110878: 2'-deoxymugineic acid,2-oxoglutarate:oxygen oxidoreductase (3-hydroxylating)

Reaction: 2-oxoglutarate (MNXM1368744) + 2'-deoxymugineate (MNXM727132) + O2 (MNXM735438) = CO2 (MNXM13) + H(+) (MNXM1) + succinate (MNXM25) + 3-epihydroxy-2'-deoxymugineate (MNXM4329)
Mass and charge balanced.
EC numbers: 1.14.11.25 (mugineic-acid 3-dioxygenase)

The same reaction in each source database:
- KEGG R07187 (2'-deoxymugineic acid,2-oxoglutarate:oxygen oxidoreductase (3-hydroxylating)): 2'-Deoxymugineic acid + 2-Oxoglutarate + Oxygen <=> 3-Epihydroxy-2'-deoxymugineic acid + Succinate + CO2
- MetaCyc RXN-7983: 2'-deoxymugineate + 2-oxoglutarate + dioxygen => 3-epihydroxy-2'-deoxymugineate + succinate + CO2 + H+
- Rhea 20065: 2'-deoxymugineate + 2-oxoglutarate + O2 = 3-epihydroxy-2'-deoxymugineate + succinate + CO2 + H(+)
- ModelSEED rxn04968 (2'-deoxymugineic acid,2-oxoglutarate:oxygen oxidoreductase (3-hydroxylating); (3-hydroxylating); 2'-deoxymugineic acid,2-oxoglutarate:oxygen oxidoreductase; IDS2; R07187; mugineic acid,2-oxoglutarate:oxygen oxidoreductase (3-hydroxylating); mugineic-acid 3-dioxygenase): O2 + 2-Oxoglutarate + 2'-Deoxymugineic acid = CO2 + Succinate + 3-Epihydroxy-2'-deoxymugineic acid
